Relations of Homo sapiens GATA1 in PhosphoSitePlus, through Pathway Commons

GATA1 has its phosphorylation controlled by AKT1 [PMID 16107690, 18394555, 20101202, 26680303, 35580337]; PAK5 [PMID 25726523].